APOE (apolipoprotein E)
Signalling relations curated in SPIKE. Organism: Homo sapiens.

Upstream: ZIC1 regulates (effect not stated) APOE by transcription regulation [Salero 2001, PMID 11038359]
Upstream: ZIC2 regulates (effect not stated) APOE by transcription regulation [Salero 2001, PMID 11038359]
Downstream: APOE regulates (effect not stated) LRP1. Extracted automatically from Kegg XML filespath:hsa05010
Interacts with: HP [PMID 19758344]; PRNP (IP) [PMID 16713569]; LRP2 (IP) [PMID 16713569]